Vcpip1 (valosin containing protein interacting protein 1)
Rattus norvegicus, PhosphoSitePlus regulatory sites

Protein type: Cell cycle regulation; DEUBIQUITINASE; EC 3.4.19.12; Protease; Ubiquitin conjugating system; Ubiquitin-specific protease
UniProt: Q8CF97

Modified sites with a known effect (1):
- S130 phosphorylation: NYHCKLLsPILARYG | domain VCIP135_N | function: enzymatic activity, inhibited | note: regulates Golgi structure formation, attenuates golgi mrmbrane fusion | PMID 25904330
